# transcriptional activator of comK gene
KEGG ortholog K05519
Symbol: med

[Functional classification]
- KEGG Orthology (KO) > Brite Hierarchies > Protein families: genetic information processing > Transcription factors
- Transcription factors > Prokaryotic type > Other transcription factors > Others

[Genes in model organisms]
- Bacillus subtilis subsp. subtilis 168: med

[Cross-references]
- COG: COG1744
